leucine dehydrogenase (ldh, PA3418)

Organism: Pseudomonas aeruginosa PAO1
Location: Cytoplasmic
General function: cellular amino acid metabolic process, oxidation-reduction process
Specific function: leucine dehydrogenase activity, oxidoreductase activity, acting on the CH-NH2 group of donors, NAD or NADP as acceptor